hsa-miR-3150a-3p
Homo sapiens, miRTarBase

Content: experimentally tested microRNA to target interactions; genes are those of the organism named

Repressed targets with strong evidence (1):
- SLC17A9 (solute carrier family 17 member 9): Luciferase reporter assay, Western blotting, qRT-PCR (site CUCCCCA); PMID 34900992

Weak evidence from HITS-CLIP, PMID 19536157 (4):
- ZNF281 (zinc finger protein 281)
- SOWAHA (sosondowah ankyrin repeat domain family member A)
- CACNB2 (calcium voltage-gated channel auxiliary subunit beta 2)
- HLX (H2.0 like homeobox)

Weak evidence from HITS-CLIP, PMID 21572407 (1):
UGT2B4

Weak evidence from HITS-CLIP, PMID 23313552 (4):
GXYLT2, HBS1L, MOB3A, SLC10A6

Weak evidence from HITS-CLIP, PMID 23706177 (1):
EVC

Weak evidence from HITS-CLIP, PMID 23824327 (11):
TMED4, MYO1H, SYNJ2BP, OSMR, HEXA, CBS, MOB1B, SAMD9L, MSI1, NLRC3, NR2F6

Weak evidence from HITS-CLIP, PMID 28735896 (1):
- LHFPL4 (LHFPL tetraspan subfamily member 4)

Weak evidence from PAR-CLIP, PMID 20371350 (16):
- PCSK9 (proprotein convertase subtilisin/kexin type 9)
- TMEM109 (transmembrane protein 109)
- HNRNPA3 (heterogeneous nuclear ribonucleoprotein A3)
- IL21R (interleukin 21 receptor)
- CACNA1C (calcium voltage-gated channel subunit alpha1 C)
- KLK10 (kallikrein related peptidase 10)
- LPCAT3 (lysophosphatidylcholine acyltransferase 3)
- RGS19 (regulator of G protein signaling 19)
- NAT10 (N-acetyltransferase 10)
- GOSR1 (golgi SNAP receptor complex member 1)
- AGO2 (argonaute RISC catalytic component 2)
- CPNE2 (copine 2)
- GPR173 (G protein-coupled receptor 173)
- CCDC137 (coiled-coil domain containing 137)
- CELSR2 (cadherin EGF LAG seven-pass G-type receptor 2)
- TMEM69 (transmembrane protein 69)

Weak evidence from PAR-CLIP, PMID 21572407 (3):
- HAND1 (heart and neural crest derivatives expressed 1)
- VAT1 (vesicle amine transport 1)
- PHF8 (PHD finger protein 8)

Weak evidence from PAR-CLIP, PMID 22012620 (7):
- ADRA2B (adrenoceptor alpha 2B)
- BCL11A (BCL11 transcription factor A)
- HNRNPD (heterogeneous nuclear ribonucleoprotein D)
- IER5 (immediate early response 5)
- PFN1 (profilin 1)
- RPRD2 (regulation of nuclear pre-mRNA domain containing 2)
- SCIN (scinderin)

Weak evidence from PAR-CLIP, PMID 22100165 (5):
- CNKSR3 (CNKSR family member 3)
- DRAXIN (dorsal inhibitory axon guidance protein)
- GTPBP4 (GTP binding protein 4)
- RGS6 (regulator of G protein signaling 6)
- SFRP1 (secreted frizzled related protein 1)

Weak evidence from PAR-CLIP, PMID 22291592 (3):
- ADAMTS14 (ADAM metallopeptidase with thrombospondin type 1 motif 14)
- DYRK1B (dual specificity tyrosine phosphorylation regulated kinase 1B)
- RPS6KA2 (ribosomal protein S6 kinase A2)

Weak evidence from PAR-CLIP, PMID 23446348 (8):
- MAPK1 (mitogen-activated protein kinase 1)
- CDKN1B (cyclin dependent kinase inhibitor 1B)
- DYNAP (dynactin associated protein)
- RTL8A (retrotransposon Gag like 8A)
- NAGK (N-acetylglucosamine kinase)
- FAM168A (family with sequence similarity 168 member A)
- SPRING1 (SREBF pathway regulator in golgi 1)
- YIPF4 (Yip1 domain family member 4)

Weak evidence from PAR-CLIP, PMID 23592263 (51):
ABCC5, ARRB1, ASCL2, B4GALT5, C19orf47, CARD10, CASKIN1, CIAPIN1, CLSTN1, DAZAP2, DIRAS1, EFNA1, FASTK, FTSJ3, HDAC5, HIC2, ICOSLG, IDS, IGFBP4, KCTD2, LCOR, LDB1, LIMD2, MARCKSL1, MARK2,
MFRP, PER3, PHYHIP, PRR12, PSMD3, PTPN14, RAC1, RALGAPA2, SERINC1, SHISA6, SLC19A3, STS, SUMO1, SYNGR1, TMEM81, TNRC6A, TPP1, TRAF6, UBTF, UNC13A, UNC5B, VPS35, YWHAZ, ZNF561, ZNF740,
ZNF8

Weak evidence from PAR-CLIP, PMID 24398324 (2):
- SRCAP (Snf2 related CREBBP activator protein)
- HOXC6 (homeobox C6)

Weak evidence from PAR-CLIP, PMID 26701625 (45):
- ADGRL1 (adhesion G protein-coupled receptor L1)
- AP1B1 (adaptor related protein complex 1 subunit beta 1)
- BRD2 (bromodomain containing 2)
- CAMTA2 (calmodulin binding transcription activator 2)
- CAPS (calcyphosine)
- CBX5 (chromobox 5)
- CDKN1A (cyclin dependent kinase inhibitor 1A)
- DCAKD (dephospho-CoA kinase domain containing)
- DDA1 (DET1 and DDB1 associated 1)
- E2F1 (E2F transcription factor 1)
- EIF5A (eukaryotic translation initiation factor 5A)
- EIF5AL1 (eukaryotic translation initiation factor 5A like 1)
- FAM53C (family with sequence similarity 53 member C)
- FKBP8 (FKBP prolyl isomerase 8)
- GET3 (guided entry of tail-anchored proteins factor 3, ATPase)
- GPS1 (G protein pathway suppressor 1)
- GTPBP1 (GTP binding protein 1)
- HOXA7 (homeobox A7)
- HOXB6 (homeobox B6)
- ING4 (inhibitor of growth family member 4)
- MICOS10-NBL1 (MICOS10-NBL1 readthrough)
- MNT (MAX network transcriptional repressor)
- NACC1 (nucleus accumbens associated 1)
- NBL1 (NBL1, DAN family BMP antagonist)
- NCS1 (neuronal calcium sensor 1)
- NECTIN1 (nectin cell adhesion molecule 1)
- NFIC (nuclear factor I C)
- NPLOC4 (NPL4 homolog, ubiquitin recognition factor)
- NR1H2 (nuclear receptor subfamily 1 group H member 2)
- PLEKHM1 (pleckstrin homology and RUN domain containing M1)
- PTPA (protein phosphatase 2 phosphatase activator)
- PYCR1 (pyrroline-5-carboxylate reductase 1)
- RAB11B (RAB11B, member RAS oncogene family)
- RHBDD1 (rhomboid domain containing 1)
- RHOC (ras homolog family member C)
- RPS6KA4 (ribosomal protein S6 kinase A4)
- SCAMP4 (secretory carrier membrane protein 4)
- SECISBP2L (SECIS binding protein 2 like)
- SH3BP1 (SH3 domain binding protein 1)
- SIN3A (SIN3 transcription regulator family member A)
- SSU72 (SSU72 homolog, RNA polymerase II CTD phosphatase)
- TEX261 (testis expressed 261)
- TOR4A (torsin family 4 member A)
- TRMU (tRNA mitochondrial 2-thiouridylase)
- ZBTB20 (zinc finger and BTB domain containing 20)

Weak evidence from PAR-CLIP, PMID 27292025 (13):
CLSTN2, CRK, CYRIA, GIPC1, GPRC5B, MDK, MSC, MYBL2, NIPAL3, PNPLA7, SLC6A4, SPON2, TRMT112
